Reaction: (3R)-6-Hydroxy-3-isopropenyl-heptanoate <-> (3R)-3-Isopropenyl-6-oxoheptanoate (SABIO-RK)